Target: OR2AG1
Organism: Homo sapiens
Identifier: Q9H205
Protein name: Olfactory receptor 2AG1

Regulation collected from pathway and interaction resources:
1. E2F4 (Transcription factor E2F4) regulates transcription of OR2AG1 [HTRIdb; PMID 17531812]
2. Binding partners, no direction known: MPDZ [IntAct, Lit-BM-17, SPIKE; PMID 19909339]

Intercellular roles and location: cell surface, extracellular, plasma membrane, plasma membrane transmembrane, receptor, transmembrane